A KEGG ortholog group

## Pathways
* Calcium signaling pathway (map04020)
* cAMP signaling pathway (map04024)
* Neuroactive ligand-receptor interaction (map04080)
* Neuroactive ligand signaling (map04082)
* Serotonergic synapse (map04726)

## Functional classification
* KEGG Orthology (KO) > Brite Hierarchies > Protein families: signaling and cellular processes > G protein-coupled receptors
* G protein-coupled receptors > Rhodopsin family > Biogenic amine > Serotonin

The ortholog described above: 5-hydroxytryptamine receptor 6
KEGG ortholog K04162
Symbol: HTR6

## Genes in model organisms
* Homo sapiens (human): HTR6
* Mus musculus (house mouse): Htr6
* Rattus norvegicus (rat): Htr6
* Danio rerio (zebrafish): htr6

## Cross-references
* GO: 0004993

## References
* Kohen R et al. Cloning, characterization, and chromosomal localization of a human 5-HT6 serotonin receptor. J Neurochem 66:47-56 (1996) PMID:8522988
